Pathway figure: Intestinal changes in T2DM
Paper: Corrigendum: The role of fecal microbiota transplantation in type 2 diabetes mellitus treatment. Huimei Wang, et al. Front Endocrinol (Lausanne). 2025;16(NA). PMC11808223, F1
Candidate Homo sapiens genes, from OCR of the figure and alias matching: MYD88, PYY, IL1B, IFNG

Caption: Intestinal changes in T2DM. The disordered gut microflora enters the gut tissue through the impaired gut barrier, activating the nucleotide oligomerization domain (NOD)-like receptors (NLRs) signaling pathway of macrophages and the MyD88-dependent TLRs signaling pathway of dendritic cells, and jointly activating Th 1 and Th 17, leading to the occurrence of inflammation. Lipopolysaccharides (LPS) is also involved in inflammation through Toll-like receptors (TLRs). The decrease of Short-chain fatty acids (SCFAs) leads to the decrease of peptide YY (PYY) through G protein-coupled receptor (GPCR) 41, which in turn leads to the decrease of gut motility and nutrient absorption function. At the same time, the decrease of SCFAs, secondary bile acids, indole and Trimethylamine N-Oxide (TMAO) can lead to the decrease of glucagon-like peptide (GLP) and insulin sensitivity through different ways, and then lead to insulin resistance and blood sugar increase
